a 7-(5-amino-3,6-dioxocyclohexa-1,4-dien-1-yl)-7-hydroxy-2,6-dimethyl-3,5-dioxoheptanoyl-[naphthomycin PKS] (cpd48853) in ModelSEED biochemistry

formula C29H41N4O14PR2S, charge 0; SMILES *[NH2+][C@@H](COP(=O)([O-])OCC(C)(C)[C@@H](O)C(=O)NCCC(=O)NCCSC(=O)C(C)C(=O)CC(=O)C(C)C(O)C1=CC(=O)C=C(N)C1=O)C(*)=O

MetaCyc Ox-Tetraketide-Naphthomycin-PKS

Formed in:
- Acceptor + a 7-(3-amino-2,5-dihydroxyphenyl)-7-hydroxy-2,6-dimethyl-3,5-dioxoheptanoyl-[naphthomycin PKS] <=> Donor-H2 + a 7-(5-amino-3,6-dioxocyclohexa-1,4-dien-1-yl)-7-hydroxy-2,6-dimethyl-3,5-dioxoheptanoyl-[naphthomycin PKS] (rxn57827)
Consumed in:
- 8 NADPH + 17 H+ + 5 Malonyl-CoA + 5 D-methylmalonyl-CoA + a 7-(5-amino-3,6-dioxocyclohexa-1,4-dien-1-yl)-7-hydroxy-2,6-dimethyl-3,5-dioxoheptanoyl-[naphthomycin PKS] <=> 6 H2O + 8 NADP + 10 CoA + 10 CO2 + a tetradecaketide-[naphthomycin-PKS] (rxn57546)